Organism: Bacillus licheniformis (strain ATCC 14580 / DSM 13 / JCM 2505 / CCUG 7422 / NBRC 12200 / NCIMB 9375 / NCTC 10341 / NRRL NRS-1264 / Gibson 46)

Sub-pathway: dimethylallyl diphosphate from (2E)-4-hydroxy-3-methylbutenyl diphosphate
Step 1 of 1: 4-hydroxy-3-methylbut-2-enyl diphosphate reductase, gene ispH (BLi02695), UniProt Q65H97, EC 1.17.7.4
  isopentenyl diphosphate + 2 oxidized [2Fe-2S]-[ferredoxin] + H2O = (2E)-4-hydroxy-3-methylbut-2-enyl diphosphate + 2 reduced [2Fe-2S]-[ferredoxin] + 2 H(+) [RHEA:24488]
  dimethylallyl diphosphate + 2 oxidized [2Fe-2S]-[ferredoxin] + H2O = (2E)-4-hydroxy-3-methylbut-2-enyl diphosphate + 2 reduced [2Fe-2S]-[ferredoxin] + 2 H(+) [RHEA:24825]
  Cofactors: [4Fe-4S] cluster
  Evidence for the pathway: by sequence model

Pathway: dimethylallyl diphosphate biosynthesis (isoprenoid biosynthesis) in Bacillus licheniformis (strain ATCC 14580 / DSM 13 / JCM 2505 / CCUG 7422 / NBRC 12200 / NCIMB 9375 / NCTC 10341 / NRRL NRS-1264 / Gibson 46).
